Organism: Thermosipho melanesiensis (strain DSM 12029 / CIP 104789 / BI429)

Sub-pathway: UDP from UMP (UMPK route)
Step 1 of 1: Uridylate kinase, gene pyrH (Tmel_0482), UniProt A6LK98, EC 2.7.4.22
  UMP + ATP = UDP + ADP [RHEA:24400]
  Regulation: Inhibited by UTP.
  Location: Cytoplasm
  Evidence for the pathway: by sequence model

Pathway: CTP biosynthesis via de novo pathway (pyrimidine metabolism) in Thermosipho melanesiensis (strain DSM 12029 / CIP 104789 / BI429).
